sucrose biosynthesis III

Organisms with evidence: Arabidopsis thaliana, Escherichia coli str. K-12 substr. MG1655, Saccharomyces cerevisiae, Spinacia oleracea, Bifidobacterium bifidum, Sulfurisphaera tokodaii, Limosilactobacillus fermentum, Lactococcus lactis, Homo sapiens, Mycoplasmoides pneumoniae M129, Giardia duodenalis, Pyrococcus furiosus, Thermotoga maritima, Mycobacterium tuberculosis H37Rv, Methylobacillus flagellatus KT, Oryza sativa
Source: MetaCyc

Identifier: PWY-7347
Pathway class: Sucrose Biosynthesis
Linked pathways: UDP-α-D-glucose -> UDP-alpha-D-glucose biosynthesis; D-glucopyranose 6-phosphate -> gluconeogenesis I
Expected taxonomic range: Methylophilaceae; Methylophaga; Methylobacter; Methylomicrobium

Reaction steps:
1. α-D-glucose 6-phosphate <=> β-D-fructofuranose 6-phosphate (EC 5.3.1.9; PGLUCISOM-RXN)
   enzyme: phosphoglucose isomerase [Arabidopsis thaliana], encoded by PGI1 (At4g24620); located in plastid
   enzyme: glucose-6-phosphate isomerase [Escherichia coli], encoded by pgi (b4025); inhibited by phosphoenolpyruvate (competitive), D-gluconate 6-phosphate; located in cytosol
   enzyme: phosphohexose isomerase, gene not recorded; inhibited by Hg2+, Ni2+, Sr2+, Zn2+, Cd2+, D-gluconate 6-phosphate (competitive), D-ribulose 5-phosphate (competitive), D-ribose 5-phosphate (competitive)
   enzyme: glucose-6-phosphate isomerase [Saccharomyces cerevisiae], encoded by PGI1 (YBR196C)
   enzyme: glucose-6-phosphate isomerase, gene not recorded (protein cytosolic glucose-6-phosphate isomerase)
   enzyme: glucose-6-phosphate isomerase [Spinacia oleracea], encoded by GPIS; located in cytoplasm
   enzyme: glucose-6-phosphate isomerase [Bifidobacterium bifidum], encoded by pgi
   enzyme: glucose-6-phosphate isomerase [Sulfolobus tokodaii], encoded by ST0242 (STK_02420)
   enzyme: glucose-6-phosphate isomerase [Lactobacillus fermentum], encoded by fruI (Q83XM3)
   enzyme: glucose-6-phosphate isomerase [Lactococcus lactis], encoded by pgi (LL2168)
   enzyme: glucose-6-phosphate isomerase [Homo sapiens], encoded by GPI (P06744)
   enzyme: glucose-6-phosphate isomerase [Mycoplasma pneumoniae], encoded by pgi (MPN_250); located in cytosol
   enzyme: glucose-6-phosphate isomerase [Giardia intestinalis], encoded by GL50803_9115 (E2RTY6)
   enzyme: glucose-6-phosphate isomerase [Pyrococcus furiosus], encoded by pgiA (PF0196)
   enzyme: glucose-6-phosphate isomerase [Thermotoga maritima], encoded by pgi (TM_1385)
   enzyme: glucose-6-phosphate isomerase [Mycobacterium tuberculosis], encoded by pgi (Rv0946c); located in inner membrane (sensu Actinobacteria), cytosol
2. UDP-α-D-glucose + β-D-fructofuranose 6-phosphate => sucrose 6F-phosphate + UDP + H+ (EC 2.4.1.14; SUCROSE-PHOSPHATE-SYNTHASE-RXN)
   enzyme: sucrose phosphate synthase [Methylobacillus flagellatus KT], encoded by sps (Q1GY13); cofactors: Mg2+; activated by ATP, β-D-fructose 1,6-bisphosphate; inhibited by AMP, β-D-fructofuranose 1-phosphate, β-D-glucose 6-phosphate
   enzyme: sucrose phosphate synthase [Oryza sativa], encoded by SPS (OsI_004842)
   enzyme: sucrose phosphate synthase [Spinacia oleracea], encoded by SPS1 (P31928)
   enzyme: sucrose-phosphate synthase, gene not recorded; activated by β-D-glucose 6-phosphate (allosteric); inhibited by D-sorbitol 6-phosphate (competitive)
3. sucrose 6F-phosphate + H2O => sucrose + phosphate (EC 3.1.3.24; SUCROSE-PHOSPHATASE-RXN)
   enzyme: sucrose-phosphate phosphatase [Oryza sativa], encoded by SPP1 (Os01g0376700); cofactors: Mg2+; inhibited by Zn2+, sucrose (competitive)
   enzyme: sucrose phosphate phosphatase [Methylobacillus flagellatus KT], encoded by sps (Q1GY13); cofactors: Mg2+; activated by β-D-fructose 1,6-bisphosphate, ATP; inhibited by β-D-glucose 6-phosphate, β-D-fructofuranose 1-phosphate, AMP

Genes (12): PGI1, pgi, GPIS, ST0242, fruI, GPI, GL50803_9115, pgiA, sps, SPS, SPS1, SPP1
